Hypothetical molecular mechanism model was developed for the influence of starch on the growth and proliferation of B
Comparative Genomic and Transcriptomic Profiling Revealed the Molecular Basis of Starch Promoting the Growth and Proliferation of Balantioides coli. Lizhuo Zhao, et al. Animals (Basel). 2023 May;13(10). PMC10215085, F9

The hypothetical molecular mechanism model was developed for the influence of starch on the growth and proliferation of B. coli. This model includes starch hydrolysis, glycolysis, activation of the cAMP/PCA signaling pathway, the cell cycle, and autophagy of cells in B. coli. The red and green colors represent the genes with upregulated and downregulated expression in the related pathway, respectively

Possible Homo sapiens genes, matched automatically to the figure's text: HCN2, HCN4, GPI, PFKL
